Curated chemical-gene interactions, Comparative Toxicogenomics Database
Organism: organism not stated

The compound results in decreased activity of protein:
- MAPK1, MAPK3 (PMID 10779545)
- MAP2K1 (PMID 11511524)
- MAP2K2 (PMID 14654170)
- MAP3K1 (PMID 15010209)

The compound results in decreased phosphorylation of protein:
- MAP2K1, MAP2K2 (PMID 24782617)
- MAPK1, MAPK3 (PMID 12941468)

The compound results in decreased expression of mRNA:
- CDK6 (PMID 21536647)
- TH (PMID 18950629)

The compound results in increased expression of protein:
- NFE2L2, NQO1 (PMID 31299238)

The compound affects the susceptibility to protein:
- PLAT (PMID 19911010)

Interactions in context:
- the compound inhibits the reaction [ALB protein modified form results in increased expression of CXCL8 mRNA] (PMID 19733855)
- the compound inhibits the reaction [echinacoside inhibits the reaction [Rotenone results in increased cleavage of CASP3 protein]] (PMID 23189969)
- the compound inhibits the reaction [Lipopolysaccharides results in increased expression of CXCL8 mRNA] (PMID 18824136)
- the compound inhibits the reaction [Lipopolysaccharides results in increased secretion of CXCL8 protein] (PMID 18824136)
- the compound inhibits the reaction [calcium phosphate results in increased expression of EGR2 mRNA] (PMID 12784042)
- the compound affects the reaction [IL1B protein results in increased expression of PLA2G2A mRNA] (PMID 19375465)
- the compound affects the reaction [IL1B protein results in increased expression of PLA2G2A protein] (PMID 19375465)
- the compound inhibits the reaction [MAP2K1 protein results in decreased susceptibility to Deoxyglucose] (PMID 16701555)
- the compound inhibits the reaction [echinacoside inhibits the reaction [Rotenone results in decreased phosphorylation of MAPK1 protein]] (PMID 23189969)
- the compound inhibits the reaction [N(6)-(3-iodobenzyl)-5'-N-methylcarboxamidoadenosine results in increased phosphorylation of MAPK1 protein] (PMID 16025880)
- the compound inhibits the reaction [PLAT protein results in increased phosphorylation of and results in increased activity of MAPK1 protein] (PMID 19911010)
- the compound inhibits the reaction [echinacoside inhibits the reaction [Rotenone results in decreased phosphorylation of MAPK3 protein]] (PMID 23189969)
- the compound inhibits the reaction [N(6)-(3-iodobenzyl)-5'-N-methylcarboxamidoadenosine results in increased phosphorylation of MAPK3 protein] (PMID 16025880)
- the compound inhibits the reaction [PLAT protein results in increased phosphorylation of and results in increased activity of MAPK3 protein] (PMID 19911010)
- the compound inhibits the reaction [SOD2 protein results in increased expression of MMP1 mRNA] (PMID 11297530)
- the compound inhibits the reaction [Tetradecanoylphorbol Acetate results in increased expression of MMP9] (PMID 26807887)
- the compound promotes the reaction [sulforaphane results in increased expression of NFE2L2 protein] (PMID 31299238)
- the compound promotes the reaction [sulforaphane results in increased expression of NQO1 protein] (PMID 31299238)
- the compound affects the reaction [3-(2-hydroxy-4-(1,1-dimethylheptyl)phenyl)-4-(3-hydroxypropyl)cyclohexanol results in increased expression of TH mRNA] (PMID 18950629)

Effects on cell and tissue processes:
- the compound results in decreased astrocyte cell migration, in Astrocytes, Cells, Cultured (PMID 25793633)
- the compound inhibits the reaction [LRRK2 protein mutant form results in increased autophagy] (PMID 25017139)
- the compound inhibits the reaction [APP protein modified form results in decreased cell migration], in Neural Stem Cells, Cells, Cultured (PMID 30399361)
- the compound inhibits the reaction [ADM protein results in increased lipid catabolic process], in Adipocytes, Cells, Cultured (PMID 18685068)
- the compound affects negative regulation of ERK1 and ERK2 cascade (PMID 22285823, 23423712, 23570914)
- the compound results in increased negative regulation of ERK1 and ERK2 cascade (PMID 28322340, 32512068)
- the compound inhibits the reaction [echinacoside inhibits the reaction [Rotenone results in increased release of cytochrome c from mitochondria]], in Neurons (PMID 23189969)

Compound: U 0126 (MeSH C113580)
